MNXR130142: streptopain

Reaction: AG-3-nitrotyrosine (MNXM162303) + 2-Aminobenzoyl-ALK (MNXM165697) = 2-Aminobenzoyl-ALKAG-3-nitrotyrosine (MNXM165698) + H2O (WATER)
Not balanced or not checked.
Compounds:
- AG-3-nitrotyrosine (MNXM162303; sabiorkM:26027)
- 2-Aminobenzoyl-ALK (MNXM165697; sabiorkM:26052)
- 2-Aminobenzoyl-ALKAG-3-nitrotyrosine (MNXM165698; sabiorkM:26053)
- H2O (WATER; mnx:WATER), H2O, charge 0, SMILES [H]O[H]
EC numbers: 3.4.22.10 (streptopain)

The same reaction in each source database:
- SABIO-RK 10905: H2O + 2-Aminobenzoyl-ALKAG-3-nitrotyrosine = AG-3-nitrotyrosine + 2-Aminobenzoyl-ALK
